V-type proton ATPase catalytic subunit A (gene ATP6V1A, UniProt P31404, BMDBP00773)

Organism: Bos taurus
Type: enzyme
EC: 7.1.2.2
General function: Energy production and conversion
Specific function: Catalytic subunit of the peripheral V1 complex of vacuolar ATPase. V-ATPase vacuolar ATPase is responsible for acidifying a variety of intracellular compartments in eukaryotic cells. In aerobic conditions, involved in intracellular iron homeostasis, thus triggering the activity of Fe(2+) prolyl hydroxylase (PHD) enzymes, and leading to HIF1A hydroxylation and subsequent proteasomal degradation. May play a role in neurite development and synaptic connectivity.

Associated metabolites
Hydrogen